Ortholog: lysine histidine transporter
KEGG ortholog K26385
Symbol: LHT

[Functional classification]
  KEGG Orthology (KO) > Brite Hierarchies > Protein families: signaling and cellular processes > Transporters
  Transporters > Other transporters > Electrochemical potential-driven transporters

[Genes in model organisms]
  Arabidopsis thaliana (thale cress): LHT2, AT1G25530, AT1G47670, AT1G48640, AT1G61270, AT1G67640, AT1G71680, AT3G01760, LHT7, LHT1
  Oryza sativa japonica (Japanese rice): 107276054, 4336065, 4336662, 4344567, 4351877, 4352231

[Cross-references]
  GO: 0015171
  TC: 2.A.18.2.2 2.A.18.2.6 2.A.18.2.8 2.A.18.2.9

[References]
  Tegeder M and Ward JM. Molecular Evolution of Plant AAP and LHT Amino Acid Transporters. Front Plant Sci 3:21 (2012) PMID:22645574
